rhto: Reactions with no subsystem (part 17 of 20)
Organism: Rhodotorula toruloides
2946 reactions and 324 genes.

2366. threo-3-hydroxy-L-aspartate ammonia-lyase (r_4206), EC 4.3.1.16
   Threo-3-hydroxy-L-aspartate <=> ammonium + oxaloacetate  (cytoplasm)
   Genes: RHTO_06004
   Note: Included by getModelFromHomology

2367. oxaloacetate transport (r_1239)
   H+ [cytoplasm] + oxaloacetate [cytoplasm] => H+ [mitochondrion] + oxaloacetate [mitochondrion]
   Genes: RHTO_00349
   Note: Included by getModelFromHomology

2368. oxaloacetate transport (r_1988)
   oxaloacetate [cytoplasm] <=> oxaloacetate [extracellular]
   Note: Modeling reaction required for intercellular transport, gene unknown

2369. oxaloacetate carboxy-lyase (pyruvate-forming) (r_4185), EC 4.1.3.17, 4.1.1.3
   H+ + oxaloacetate => CO2 + pyruvate  (cytoplasm)
   Genes: RHTO_03212
   Note: Included by getModelFromHomology

2370. Glutathione S-transferase omega-like 2 (EC 2.5.1.18) (Extracellular mutant protein 4) (Glutathione-dependent dehydroascorbate reductase) (EC 1.8.5.1) (r_4207)
   RX + glutathione <=> HX + R-S-glutathione  (peroxisome)
   Genes: RHTO_00710
   Note: Included by getModelFromHomology

2371. Glutathione S-transferase omega-like 2 (EC 2.5.1.18) (Extracellular mutant protein 4) (Glutathione-dependent dehydroascorbate reductase) (EC 1.8.5.1) (r_4209)
   2 glutathione + dehydroascorbate <=> glutathione disulfide + ascorbate  (peroxisome)
   Genes: RHTO_00710
   Note: Included by getModelFromHomology

2372. 4-nitrophenyl phosphate phosphohydrolase (r_4220), EC 3.1.3.41
   H2O + 4-nitrophenyl phosphate <=> H+ + phosphate + 4-nitrophenol  (cytoplasm)
   Genes: RHTO_00841
   Note: Included by getModelFromHomology

2373. ATP:alpha-D-galactose 1-phosphotransferase (r_4222)
   ATP + alpha-D-Galactose => ADP + alpha-D-galactose 1-phosphate + H+  (cytoplasm)
   Genes: RHTO_05737
   Note: Included by getModelFromHomology

2374. 3-Hydroxy-2-methylpropanoyl-CoA hydrolase (r_4223), EC 3.1.2.4
   H2O + 3-hydroxy-2-methylpropanoyl-CoA <=> CoA + H+ + 3-hydroxy-2-methylpropanoate  (mitochondrion)
   Genes: RHTO_06842
   Note: Included by getModelFromHomology

2375. Sodium transport ATPase 5 (EC 3.6.3.7) (r_4224)
   ATP [cytoplasm] + H2O [cytoplasm] + sodium [cytoplasm] => ADP [cytoplasm] + H+ [cytoplasm] + phosphate [cytoplasm] + sodium [extracellular]
   Genes: RHTO_03868
   Note: Included by getModelFromHomology

2376. Broad-range acid phosphatase DET1 (EC 3.1.3.-) (Decreased ergosterol transport protein 1) (r_4225)
   ATP [cytoplasm] + H2O [cytoplasm] + sterols [extracellular] <=> ADP [cytoplasm] + H+ [cytoplasm] + phosphate [cytoplasm] + sterols [cytoplasm]
   Genes: RHTO_00266 or RHTO_01377 or RHTO_04120
   Note: Included by getModelFromHomology

2377. ATP:D-Gluconate 6-phosphotransferase (r_4232), EC 2.7.1.12
   ATP + D-gluconate => 6-phospho-D-gluconate + ADP + H+  (cytoplasm)
   Genes: RHTO_02661
   Note: Included by getModelFromHomology

2378. Calcium-transporting ATPase 2 (EC 3.6.3.8) (Vacuolar Ca(2+)-ATPase) (r_4237)
   H2O [vacuole] + Ca(2+) [cytoplasm] + ATP [vacuole] => H+ [vacuole] + phosphate [vacuole] + Ca(2+) [vacuole] + ADP [vacuole]
   Genes: RHTO_01994
   Note: Included by getModelFromHomology

2379. Calcium-transporting ATPase 2 (EC 3.6.3.8) (Vacuolar Ca(2+)-ATPase) (r_4238)
   H2O [cytoplasm] + Ca(2+) [cytoplasm] + ATP [vacuole] => H+ [vacuole] + phosphate [vacuole] + Ca(2+) [vacuole] + ADP [vacuole]
   Genes: RHTO_04826
   Note: Included by getModelFromHomology

2380. Dolichyl-diphosphooligosaccharide--protein glycosyltransferase subunit STT3 (Oligosaccharyl transferase subunit STT3) (EC 2.4.99.18) (r_4240)
   Protein asparagine + G00008 <=> H+ + Dolichyl diphosphate + G00009  (endoplasmic reticulum)
   Genes: RHTO_02269
   Note: Included by getModelFromHomology

2381. Alpha-1,3/1,6-mannosyltransferase ALG2 (EC 2.4.1.132) (EC 2.4.1.257) (Asparagine-linked glycosylation protein 2) (GDP-Man:Man(1)GlcNAc(2)-PP-Dol alpha-1,3-mannosyltransferase) (GDP-Man:Man(1)GlcNAc(2)-PP-dolichol mannosyltransferase) (GDP-Man:Man(2)GlcNAc(2)-PP-Dol alpha-1,6-mannosyltransferase) (r_4243)
   GDP-alpha-D-mannose + G00003 <=> H+ + GDP + G00004  (endoplasmic reticulum)
   Genes: RHTO_02687
   Note: Included by getModelFromHomology

2382. GDP-D-mannose:D-Man-alpha-(1->3)-D-Man-beta-(1->4)-D-GlcNAc-beta-(1->4)-D-GlcNAc-diphosphodolichol alpha-6-mannosyltransferase (r_4244), EC 2.4.1.132, 2.4.1.257
   GDP-alpha-D-mannose + G00004 <=> H+ + GDP + G00005  (endoplasmic reticulum)
   Genes: RHTO_02687
   Note: Included by getModelFromHomology

2383. 2-O-(6-phospho-alpha-D-mannosyl)-D-glycerate 6-phosphomannohydrolase (r_4245), EC 3.2.1.24
   H2O + 2-O-(6-phospho-alpha-D-mannosyl)-D-glycerate => D-mannose 6-phosphate + D-Glycerate  (vacuole)
   Genes: RHTO_00613
   Note: Included by getModelFromHomology

2384. Alpha-mannosidase (EC 3.2.1.24) (Alpha-D-mannoside mannohydrolase) (r_4246)
   H2O + alpha-D-mannoside => alpha-D-mannopyranose + non glycosylated sugar acceptor  (vacuole)
   Genes: RHTO_00613
   Note: Included by getModelFromHomology

2385. O3-acetyl-L-serine:hydrogen-sulfide 2-amino-2-carboxyethyltransferase; O3-acetyl-L-serine acetate-lyase (adding hydrogen sulfide) (r_4249), EC 2.5.1.47
   O-acetyl-L-serine + hydrogen sulfide <=> acetate + L-cysteine  (mitochondrion)
   Genes: RHTO_06113 or RHTO_06139
   Note: Included by getModelFromHomology

2386. L-cysteine:sulfur-acceptor sulfurtransferase (r_4173), EC 2.8.1.7
   (sulfur carrier)-H + L-cysteine <=> L-alanine + (sulfur carrier)-SH  (mitochondrion)
   Genes: RHTO_01735
   Note: Included by getModelFromHomology

2387. L-alanine transport (r_1874)
   L-alanine [mitochondrion] => L-alanine [cytoplasm]
   Note: Modeling reaction required for intercellular transport, gene unknown

2388. nitric oxide, NADPH2:oxygen oxidoreductase (r_4254), EC 1.14.12.17
   NADH + 2 oxygen + 2 nitric oxide => H+ + NAD + 2 nitrate  (cytoplasm)
   Genes: RHTO_04872
   Note: Included by getModelFromHomology

2389. Flavohemoprotein (EC 1.14.12.17) (Flavohemoglobin) (Hemoglobin-like protein) (Nitric oxide dioxygenase) (NO oxygenase) (NOD) (r_4255)
   NADPH + 2 oxygen + 2 nitric oxide => H+ + NADP(+) + 2 nitrate  (cytoplasm)
   Genes: RHTO_04872
   Note: Included by getModelFromHomology

2390. Putative lipoate-protein ligase A (EC 6.3.1.20) (Altered inheritance rate of mitochondria protein 22) (r_4256)
   ATP + H+ + (R)-Lipoate => diphosphate + Lipoyl-AMP  (cytoplasm)
   Genes: RHTO_07201
   Note: Included by getModelFromHomology

2391. [lipoyl-carrier protein]-L-lysine:lipoate ligase (AMP-forming) (r_4258), EC 6.3.1.20
   ATP + (R)-Lipoate + Apoprotein => AMP + diphosphate + Protein N6-(lipoyl)lysine  (cytoplasm)
   Genes: RHTO_07201
   Note: Included by getModelFromHomology

2392. Anion/proton exchange transporter GEF1 (CLC protein GEF1) (ClC-A) (ClC-Y1) (Voltage-gated chloride channel) [Cleaved into: GEF1 N-terminal; GEF1 C-terminal] (r_4263)
   chloride [Golgi] <=> chloride [cytoplasm]
   Genes: RHTO_05428
   Note: Included by getModelFromHomology

2393. nucleoside-triphosphate diphosphohydrolase (r_4265), EC 3.6.1.9
   H2O + ribonucleoside 5'-triphosphate => diphosphate + H+ + ribonucleoside 5'-phosphate  (cytoplasm)
   Genes: RHTO_07202
   Note: Included by getModelFromHomology

2394. Inosine triphosphate pyrophosphatase (ITPase) (Inosine triphosphatase) (EC 3.6.1.9) (Hydroxylaminopurine sensitivity protein 1) (Non-canonical purine NTP pyrophosphatase) (Non-standard purine NTP pyrophosphatase) (Nucleoside-triphosphate diphosphatase) (Nucleoside-triphosphate pyrophosphatase) (NTPase) (r_4269)
   H2O + 2'-deoxyribonucleoside 5'-triphosphate <=> diphosphate + H+ + 2'-deoxyribonucleoside 5'-phosphate  (cytoplasm)
   Genes: RHTO_07202
   Note: Included by getModelFromHomology

2395. diphthine:ammonia ligase (AMP-forming) (r_4278), EC 6.3.1.14
   ammonium + ATP + Peptide diphthine => AMP + diphosphate + H+ + Peptide diphthamide  (cytoplasm)
   Genes: RHTO_03687
   Note: Included by getModelFromHomology

2396. ATP:D-fructose-6-phosphate 2-phosphotransferase (r_4282), EC 2.7.1.105, 3.1.3.46
   ATP + beta-D-Fructose 6-phosphate => ADP + beta-D-fructose 2,6-bisphosphate + H+  (cytoplasm)
   Genes: RHTO_00056
   Note: Included by getModelFromHomology

2397. alpha-D-Glucose 6-phosphate ketol-isomerase (r_4288), EC 5.1.3.15
   alpha-D-Glucose 6-phosphate <=> beta-D-Glucose 6-phosphate  (cytoplasm)
   Genes: RHTO_02621
   Note: Included by getModelFromHomology

2398. D-Glyceraldehyde:NAD+ oxidoreductase (r_4291), EC 1.2.1.3
   D-glyceraldehyde + H2O + NAD <=> 2 H+ + NADH + D-Glycerate  (cytoplasm)
   Genes: RHTO0S_21e01882g or RHTO_05680
   Note: Included by getModelFromHomology

2399. Indole-3-acetaldehyde:NAD+ oxidoreductase (r_4294), EC 1.2.1.3
   H2O + indol-3-ylacetaldehyde + NAD => 2 H+ + indole-3-acetate + NADH  (cytoplasm)
   Genes: RHTO0S_21e01882g or RHTO_05680
   Note: Included by getModelFromHomology

2400. indole-3-acetate transport (r_1846)
   indole-3-acetate [cytoplasm] <=> indole-3-acetate [mitochondrion]
   Note: Modeling reaction required for intercellular transport, gene unknown

2401. 2-Propyn-1-al:NAD+ oxidoreductase (r_4295), EC 1.2.1.3
   H2O + NAD + 2-Propynal <=> 2 H+ + NADH + Propynoate  (cytoplasm)
   Genes: RHTO0S_21e01882g or RHTO_05680
   Note: Included by getModelFromHomology

2402. D-Glucuronolactone:NAD+ oxidoreductase (r_4296), EC 1.2.1.3
   2 H2O + NAD + D-Glucuronolactone <=> 3 H+ + NADH + D-Glucarate  (cytoplasm)
   Genes: RHTO0S_21e01882g or RHTO_05680
   Note: Included by getModelFromHomology

2403. 4-Trimethylammoniobutanal:NAD+ 1-oxidoreductase; 4-Trimethylammoniobutanal:NAD+ oxidoreductase (r_4297), EC 1.2.1.3
   H2O + NAD + 4-Trimethylammoniobutanal <=> H+ + NADH + 4-Trimethylammoniobutanoate  (cytoplasm)
   Genes: RHTO0S_21e01882g or RHTO_05680
   Note: Included by getModelFromHomology

2404. (S)-Methylmalonate semialdehyde:NAD+ oxidoreductase (r_4298), EC 1.2.1.3
   H2O + NAD + (S)-Methylmalonate semialdehyde <=> 2 H+ + NADH + Methylmalonate  (cytoplasm)
   Genes: RHTO0S_21e01882g or RHTO_05680
   Note: Included by getModelFromHomology

2405. Imidazole acetaldehyde:NAD+ oxidoreductase (r_4299), EC 1.2.1.3
   H2O + NAD + Imidazole-4-acetaldehyde <=> H+ + NADH + Imidazole-4-acetate  (cytoplasm)
   Genes: RHTO0S_21e01882g or RHTO_05680
   Note: Included by getModelFromHomology

2406. 3alpha,7alpha-Dihydroxy-5beta-cholestan-26-al:NAD+ oxidoreductase (r_4300), EC 1.2.1.3
   H2O + NAD + 3alpha,7alpha-Dihydroxy-5beta-cholestan-26-al <=> 2 H+ + NADH + 3alpha,7alpha-Dihydroxy-5beta-cholestanate  (cytoplasm)
   Genes: RHTO0S_21e01882g or RHTO_05680
   Note: Included by getModelFromHomology

2407. 5-Hydroxyindoleacetaldehyde:NAD+ oxidoreductase (r_4301), EC 1.2.1.3
   H2O + NAD + 5-Hydroxyindoleacetaldehyde <=> H+ + NADH + 5-Hydroxyindoleacetate  (cytoplasm)
   Genes: RHTO0S_21e01882g or RHTO_05680
   Note: Included by getModelFromHomology

2408. N4-Acetylaminobutanal:NAD+ oxidoreductase (r_4302), EC 1.2.1.3
   H2O + NAD + N4-Acetylaminobutanal <=> 2 H+ + NADH + 4-Acetamidobutanoate  (cytoplasm)
   Genes: RHTO0S_21e01882g or RHTO_05680
   Note: Included by getModelFromHomology

2409. Fatty aldehyde dehydrogenase HFD1 (EC 1.2.1.3) (r_4303)
   H2O + trans-3-Chloroallyl aldehyde <=> 2 H+ + trans-3-Chloroacrylic acid  (cytoplasm)
   Genes: RHTO0S_21e01882g or RHTO_05680
   Note: Included by getModelFromHomology

2410. Fatty aldehyde dehydrogenase HFD1 (EC 1.2.1.3) (r_4304)
   H2O + cis-3-Chloroallyl aldehyde <=> 2 H+ + cis-3-Chloroacrylic acid  (cytoplasm)
   Genes: RHTO0S_21e01882g or RHTO_05680
   Note: Included by getModelFromHomology

2411. Chloroacetaldehyde:NAD+ oxidoreductase (r_4305), EC 1.2.1.3
   H2O + NAD + Chloroacetaldehyde <=> H+ + NADH + Chloroacetic acid  (cytoplasm)
   Genes: RHTO0S_21e01882g or RHTO_05680
   Note: Included by getModelFromHomology

2412. Aldehyde:NAD+ oxidoreductase (r_4306), EC 1.2.1.3
   H2O + NAD + Perillyl aldehyde <=> H+ + NADH + Perillic acid  (cytoplasm)
   Genes: RHTO0S_21e01882g or RHTO_05680
   Note: Included by getModelFromHomology

2413. farnesal:NAD+ oxidoreductase (r_4307), EC 1.2.1.3
   H2O + NAD + 2-trans,6-trans-Farnesal <=> H+ + NADH + Farnesoic acid  (cytoplasm)
   Genes: RHTO0S_21e01882g or RHTO_05680
   Note: Included by getModelFromHomology

2414. Probable phospholipid-transporting ATPase DNF3 (EC 3.6.3.1) (Aminophospholipid translocase) (APT) (Phospholipid translocase) (PLT) (r_4308)
   H2O [endoplasmic reticulum membrane] + ATP [endoplasmic reticulum membrane] + phospholipid [endoplasmic reticulum membrane] => H+ [endoplasmic reticulum membrane] + phosphate [endoplasmic reticulum membrane] + phospholipid [Golgi membrane] + ADP [endoplasmic reticulum membrane]
   Genes: RHTO_03050 or RHTO_05083
   Note: Included by getModelFromHomology

2415. Glycolate:NAD+ oxidoreductase (r_4315), EC 1.1.1.26
   NAD + glycolate <=> glyoxylate + H+ + NADH  (cytoplasm)
   Genes: RHTO_05831
   Note: Included by getModelFromHomology

2416. glyoxylate transport (r_1816)
   glyoxylate [cytoplasm] <=> glyoxylate [extracellular]
   Note: Modeling reaction required for intercellular transport, gene unknown

2417. glyoxylate transport (r_1817)
   glyoxylate [cytoplasm] <=> glyoxylate [peroxisome]
   Note: Modeling reaction required for intercellular transport, gene unknown

2418. sucrose glucohydrolase (r_4317), EC 3.2.1.10
   H2O + sucrose <=> D-fructose + D-glucose  (cytoplasm)
   Genes: RHTO_00229
   Note: Included by getModelFromHomology

2419. Probable metabolite transport protein YBR241C (r_4168)
   D-fructose [cytoplasm] <=> D-fructose [vacuole]
   Genes: RHTO_00074 or RHTO_00839
   Note: Included by getModelFromHomology

2420. glucose transport, vacuolar (r_1805)
   D-glucose [cytoplasm] <=> D-glucose [vacuole]
   Genes: RHTO_00074 or RHTO_00839
   Note: Included by getModelFromHomology

2421. ATP:D-glucose 6-phosphotransferase (r_4235), EC 2.7.1.1
   ATP + D-glucose => ADP + D-glucose 6-phosphate  (cytoplasm)
   Genes: RHTO_06072 or RHTO_06870
   Note: Included by getModelFromHomology

2422. Isomaltose 6-alpha-D-glucanohydrolase (r_4318), EC 3.2.1.10
   H2O + Isomaltose <=> D-glucose + alpha-D-Glucose  (cytoplasm)
   Genes: RHTO_00229
   Note: Included by getModelFromHomology

2423. Dextrin 6-alpha-D-glucanohydrolase (r_4319), EC 3.2.1.10
   2 H2O + Dextrin <=> 2 D-glucose  (cytoplasm)
   Genes: RHTO_00229
   Note: Included by getModelFromHomology

2424. Oligo-1,6-glucosidase IMA2 (EC 3.2.1.10) (Alpha-glucosidase) (Isomaltase 2) (r_4338)
   H2O + Starch <=> 2 alpha-D-Glucose  (cytoplasm)
   Genes: RHTO_00229
   Note: Included by getModelFromHomology

2425. Iron sulfur cluster assembly protein 2, mitochondrial (Iron sulfur cluster scaffold protein 2) (r_4325)
   S-sulfanyl-[L-cysteine desulfurase] + [disordered-form [Fe-S] cluster scaffold protein] => S-sulfanyl-[cysteine desulfurase]-[disordered-form scaffold protein] complex  (mitochondrion)
   Genes: RHTO_06850
   Note: Included by getModelFromHomology

2426. thiosulfate:cyanide sulfurtranserase (r_4326), EC 2.8.1.1, 2.8.1.-
   hydrogen cyanide + thiosulfate <=> H+ + sulphite + thiocyanate  (mitochondrion)
   Genes: RHTO_05136 or RHTO_06458
   Note: Included by getModelFromHomology

2427. Magnesium transporter MRS2, mitochondrial (RNA-splicing protein MRS2) (r_4327)
   Mg(2+) [cytoplasm] <=> Mg(2+) [mitochondrion]
   Genes: RHTO_01650 or RHTO_02485
   Note: Included by getModelFromHomology

2428. Polyphosphate phosphohydrolase (r_4333), EC 3.6.1.10, 3.6.1.-, 3.6.1.11
   H2O + polyphosphate <=> H+ + 2 phosphate  (cytoplasm)
   Genes: RHTO_07023
   Note: Included by getModelFromHomology

2429. Copper-transporting ATPase (EC 3.6.3.54) (Cu(2+)-ATPase) (r_4334)
   ATP [cytoplasm] + H2O [cytoplasm] + Cu2(+) [cytoplasm] => ADP [cytoplasm] + H+ [cytoplasm] + phosphate [cytoplasm] + Cu2(+) [Golgi]
   Genes: RHTO_02966
   Note: Included by getModelFromHomology

2430. Iron-sulfur clusters transporter ATM1, mitochondrial (r_4337)
   ATP [mitochondrion] + H2O [mitochondrion] + porphyrin [mitochondrion] <=> ADP [mitochondrion] + H+ [mitochondrion] + phosphate [mitochondrion] + porphyrin [cytoplasm]
   Genes: RHTO_00748 or RHTO_02395
   Note: Included by getModelFromHomology

2431. fatty acid oxidation (C18:2) (t_0178)
   octadec-9-ynoyl-CoA + 8 CoA + 8 H2O + 8 NAD + 6 oxygen => 9 acetyl-CoA + 8 H+ + 6 hydrogen peroxide + 8 NADH  (peroxisome)
   Genes: RHTO_03890

2432. fatty acyl-CoA transport via ABC system (C18:3) (t_0181)
   linolenoyl-CoA [cytoplasm] + ATP [cytoplasm] + H2O [cytoplasm] => linolenoyl-CoA [peroxisome] + ADP [cytoplasm] + H+ [cytoplasm] + phosphate [cytoplasm]

2433. peroxisomal acyl-CoA thioesterase (18:3) (t_0180)
   linolenoyl-CoA + H2O => linolenate + CoA + H+  (peroxisome)

2434. fatty-acid--CoA ligase (linolenoyl-CoA), peroxisome (t_1084)
   linolenate + ATP + CoA => linolenoyl-CoA + AMP + diphosphate  (peroxisome)
   Genes: RHTO_04941 or RHTO_04957

2435. lysoPC acyltransferase (1-16:0, 2-18:2), mitochondrial membrane (t_0630)
   linoleoyl-CoA + 1-acylglycerophosphocholine (16:0) => phosphatidylcholine(1-16:0, 2-18:2) + CoA  (mitochondrial membrane)

2436. lysoPC acyltransferase (1-18:0, 2-18:2), mitochondrial membrane (t_0631)
   linoleoyl-CoA + 1-acylglycerophosphocholine (18:0) => phosphatidylcholine(1-18:0, 2-18:2) + CoA  (mitochondrial membrane)

2437. lysoPC acyltransferase (1-18:2, 2-18:2), mitochondrial membrane (t_0632)
   linoleoyl-CoA + 1-acylglycerophosphocholine (18:2) => phosphatidylcholine(1-18:2, 2-18:2) + CoA  (mitochondrial membrane)

2438. lysoPC acyltransferase (1-18:3, 2-18:2), mitochondrial membrane (t_0633)
   linoleoyl-CoA + 1-acylglycerophosphocholine (18:3) => phosphatidylcholine(1-18:3, 2-18:2) + CoA  (mitochondrial membrane)

2439. lysoPC acyltransferase (1-16:0, 2-18:3), mitochondrial membrane (t_0634)
   linolenoyl-CoA + 1-acylglycerophosphocholine (16:0) => phosphatidylcholine(1-16:0, 2-18:3) + CoA  (mitochondrial membrane)

2440. lysoPC acyltransferase (1-18:0, 2-18:3), mitochondrial membrane (t_0635)
   linolenoyl-CoA + 1-acylglycerophosphocholine (18:0) => phosphatidylcholine(1-18:0, 2-18:3) + CoA  (mitochondrial membrane)

2441. lysoPC acyltransferase (1-18:3, 2-18:3), mitochondrial membrane (t_0636)
   linolenoyl-CoA + 1-acylglycerophosphocholine (18:3) => phosphatidylcholine(1-18:3, 2-18:3) + CoA  (mitochondrial membrane)

2442. DGPP phosphatase (1-18:2, 2-18:1), vacuolar membrane (t_0993)
   1,2-diacylglycerol 3-diphosphate (1-18:2, 2-18:1) + H2O => phosphatidate (1-18:2, 2-18:1) + phosphate + H+  (vacuolar membrane)
   Genes: RHTO_06122

2443. DGPP phosphatase (1-18:3, 2-18:1), vacuolar membrane (t_0994)
   1,2-diacylglycerol 3-diphosphate (1-18:3, 2-18:1) + H2O => phosphatidate (1-18:3, 2-18:1) + phosphate + H+  (vacuolar membrane)
   Genes: RHTO_06122

2444. DGPP phosphatase (1-16:0, 2-18:2), vacuolar membrane (t_0995)
   1,2-diacylglycerol 3-diphosphate (1-16:0, 2-18:2) + H2O => phosphatidate (1-16:0, 2-18:2) + phosphate + H+  (vacuolar membrane)
   Genes: RHTO_06122

2445. DGPP phosphatase (1-18:0, 2-18:2), vacuolar membrane (t_0996)
   1,2-diacylglycerol 3-diphosphate (1-18:0, 2-18:2) + H2O => phosphatidate (1-18:0, 2-18:2) + phosphate + H+  (vacuolar membrane)
   Genes: RHTO_06122

2446. DGPP phosphatase (1-18:2, 2-18:2), vacuolar membrane (t_0997)
   1,2-diacylglycerol 3-diphosphate (1-18:2, 2-18:2) + H2O => phosphatidate (1-18:2, 2-18:2) + phosphate + H+  (vacuolar membrane)
   Genes: RHTO_06122

2447. DGPP phosphatase (1-18:3, 2-18:2), vacuolar membrane (t_0998)
   1,2-diacylglycerol 3-diphosphate (1-18:3, 2-18:2) + H2O => phosphatidate (1-18:3, 2-18:2) + phosphate + H+  (vacuolar membrane)
   Genes: RHTO_06122

2448. DGPP phosphatase (1-16:0, 2-18:3), vacuolar membrane (t_0999)
   1,2-diacylglycerol 3-diphosphate (1-16:0, 2-18:3) + H2O => phosphatidate (1-16:0, 2-18:3) + phosphate + H+  (vacuolar membrane)
   Genes: RHTO_06122

2449. DGPP phosphatase (1-18:0, 2-18:3), vacuolar membrane (t_1000)
   1,2-diacylglycerol 3-diphosphate (1-18:0, 2-18:3) + H2O => phosphatidate (1-18:0, 2-18:3) + phosphate + H+  (vacuolar membrane)
   Genes: RHTO_06122

2450. DGPP phosphatase (1-18:3, 2-18:3), vacuolar membrane (t_1001)
   1,2-diacylglycerol 3-diphosphate (1-18:3, 2-18:3) + H2O => phosphatidate (1-18:3, 2-18:3) + phosphate + H+  (vacuolar membrane)
   Genes: RHTO_06122

2451. lysoPA phosphatase (18:2), cytoplasm (t_1002)
   1-acyl-sn-glycerol 3-phosphate (18:2) + H2O => 1-monoglyceride (18:2) + phosphate  (cytoplasm)
   Genes: RHTO_07849

2452. lysoPA phosphatase (18:3), cytoplasm (t_1003)
   1-acyl-sn-glycerol 3-phosphate (18:3) + H2O => 1-monoglyceride (18:3) + phosphate  (cytoplasm)
   Genes: RHTO_07849

2453. lysoPA phosphatase (18:2), vacuolar membrane (t_1004)
   1-acyl-sn-glycerol 3-phosphate (18:2) + H2O => 1-monoglyceride (18:2) + phosphate  (vacuolar membrane)
   Genes: RHTO_06122

2454. lysoPA phosphatase (18:3), vacuolar membrane (t_1005)
   1-acyl-sn-glycerol 3-phosphate (18:3) + H2O => 1-monoglyceride (18:3) + phosphate  (vacuolar membrane)
   Genes: RHTO_06122

2455. DAG lipase (1-18:2, 2-18:1), mitochondrion (t_1049)
   diglyceride (1-18:2, 2-18:1) + H2O => 1-monoglyceride (18:2) + H+ + oleate  (mitochondrion)
   Genes: RHTO_00361

2456. DAG lipase (1-18:3, 2-18:1), mitochondrion (t_1050)
   diglyceride (1-18:3, 2-18:1) + H2O => 1-monoglyceride (18:3) + H+ + oleate  (mitochondrion)
   Genes: RHTO_00361

2457. DAG lipase (1-16:0, 2-18:2), mitochondrion (t_1051)
   diglyceride (1-16:0, 2-18:2) + H2O => linoleate + H+ + 1-monoglyceride (16:0)  (mitochondrion)
   Genes: RHTO_00361

2458. DAG lipase (1-18:0, 2-18:2), mitochondrion (t_1052)
   diglyceride (1-18:0, 2-18:2) + H2O => linoleate + H+ + 1-monoglyceride (18:0)  (mitochondrion)
   Genes: RHTO_00361

2459. DAG lipase (1-18:2, 2-18:2), mitochondrion (t_1053)
   diglyceride (1-18:2, 2-18:2) + H2O => 1-monoglyceride (18:2) + linoleate + H+  (mitochondrion)
   Genes: RHTO_00361

2460. DAG lipase (1-18:3, 2-18:2), mitochondrion (t_1054)
   diglyceride (1-18:3, 2-18:2) + H2O => 1-monoglyceride (18:3) + linoleate + H+  (mitochondrion)
   Genes: RHTO_00361

2461. DAG lipase (1-16:0, 2-18:3), mitochondrion (t_1055)
   diglyceride (1-16:0, 2-18:3) + H2O => linolenate + H+ + 1-monoglyceride (16:0)  (mitochondrion)
   Genes: RHTO_00361

2462. DAG lipase (1-18:0, 2-18:3), mitochondrion (t_1056)
   diglyceride (1-18:0, 2-18:3) + H2O => linolenate + H+ + 1-monoglyceride (18:0)  (mitochondrion)
   Genes: RHTO_00361

2463. DAG lipase (1-18:3, 2-18:3), mitochondrion (t_1057)
   diglyceride (1-18:3, 2-18:3) + H2O => 1-monoglyceride (18:3) + linolenate + H+  (mitochondrion)
   Genes: RHTO_00361

2464. diglyceride (1-18:2, 2-18:1) transport, mitochondrial membrane-cytoplasm (t_1150)
   diglyceride (1-18:2, 2-18:1) [mitochondrial membrane] <=> diglyceride (1-18:2, 2-18:1) [cytoplasm]

2465. diglyceride (1-18:2, 2-18:1) transport, nucleus-cytoplasm (t_1130)
   diglyceride (1-18:2, 2-18:1) [nucleus] <=> diglyceride (1-18:2, 2-18:1) [cytoplasm]

2466. diglyceride (1-18:2, 2-18:1) SLIME rxn (t_1662)
   diglyceride (1-18:2, 2-18:1) => 0.28044 C18:2 chain + 0.61896 diglyceride backbone + 0.28246 C18:1 chain  (cytoplasm)

2467. diglyceride (1-18:3, 2-18:1) transport, mitochondrial membrane-cytoplasm (t_1151)
   diglyceride (1-18:3, 2-18:1) [mitochondrial membrane] <=> diglyceride (1-18:3, 2-18:1) [cytoplasm]

2468. diglyceride (1-18:3, 2-18:1) transport, nucleus-cytoplasm (t_1131)
   diglyceride (1-18:3, 2-18:1) [nucleus] <=> diglyceride (1-18:3, 2-18:1) [cytoplasm]

2469. diglyceride (1-18:3, 2-18:1) SLIME rxn (t_1664)
   diglyceride (1-18:3, 2-18:1) => 0.27843 C18:3 chain + 0.61695 diglyceride backbone + 0.28246 C18:1 chain  (cytoplasm)

2470. diglyceride (1-16:0, 2-18:2) transport, mitochondrial membrane-cytoplasm (t_1152)
   diglyceride (1-16:0, 2-18:2) [mitochondrial membrane] <=> diglyceride (1-16:0, 2-18:2) [cytoplasm]

2471. diglyceride (1-16:0, 2-18:2) transport, nucleus-cytoplasm (t_1132)
   diglyceride (1-16:0, 2-18:2) [nucleus] <=> diglyceride (1-16:0, 2-18:2) [cytoplasm]

2472. diglyceride (1-16:0, 2-18:2) SLIME rxn (t_1658)
   diglyceride (1-16:0, 2-18:2) => 0.28044 C18:2 chain + 0.59292 diglyceride backbone + 0.25642 C16:0 chain  (cytoplasm)

2473. diglyceride (1-18:0, 2-18:2) transport, mitochondrial membrane-cytoplasm (t_1153)
   diglyceride (1-18:0, 2-18:2) [mitochondrial membrane] <=> diglyceride (1-18:0, 2-18:2) [cytoplasm]

2474. diglyceride (1-18:0, 2-18:2) transport, nucleus-cytoplasm (t_1133)
   diglyceride (1-18:0, 2-18:2) [nucleus] <=> diglyceride (1-18:0, 2-18:2) [cytoplasm]

2475. diglyceride (1-18:0, 2-18:2) SLIME rxn (t_1660)
   diglyceride (1-18:0, 2-18:2) => 0.28044 C18:2 chain + 0.62098 diglyceride backbone + 0.28448 C18:0 chain  (cytoplasm)

2476. diglyceride (1-18:2, 2-18:2) transport, mitochondrial membrane-cytoplasm (t_1154)
   diglyceride (1-18:2, 2-18:2) [mitochondrial membrane] <=> diglyceride (1-18:2, 2-18:2) [cytoplasm]

2477. diglyceride (1-18:2, 2-18:2) transport, nucleus-cytoplasm (t_1134)
   diglyceride (1-18:2, 2-18:2) [nucleus] <=> diglyceride (1-18:2, 2-18:2) [cytoplasm]

2478. diglyceride (1-18:2, 2-18:2) SLIME rxn (t_1663)
   diglyceride (1-18:2, 2-18:2) => 0.56088 C18:2 chain + 0.61694 diglyceride backbone  (cytoplasm)

2479. diglyceride (1-18:3, 2-18:2) transport, mitochondrial membrane-cytoplasm (t_1155)
   diglyceride (1-18:3, 2-18:2) [mitochondrial membrane] <=> diglyceride (1-18:3, 2-18:2) [cytoplasm]

2480. diglyceride (1-18:3, 2-18:2) transport, nucleus-cytoplasm (t_1135)
   diglyceride (1-18:3, 2-18:2) [nucleus] <=> diglyceride (1-18:3, 2-18:2) [cytoplasm]

2481. diglyceride (1-18:3, 2-18:2) SLIME rxn (t_1665)
   diglyceride (1-18:3, 2-18:2) => 0.28044 C18:2 chain + 0.27843 C18:3 chain + 0.61493 diglyceride backbone  (cytoplasm)

2482. diglyceride (1-16:0, 2-18:3) transport, mitochondrial membrane-cytoplasm (t_1156)
   diglyceride (1-16:0, 2-18:3) [mitochondrial membrane] <=> diglyceride (1-16:0, 2-18:3) [cytoplasm]

2483. diglyceride (1-16:0, 2-18:3) transport, nucleus-cytoplasm (t_1136)
   diglyceride (1-16:0, 2-18:3) [nucleus] <=> diglyceride (1-16:0, 2-18:3) [cytoplasm]

2484. diglyceride (1-16:0, 2-18:3) SLIME rxn (t_1659)
   diglyceride (1-16:0, 2-18:3) => 0.27843 C18:3 chain + 0.59091 diglyceride backbone + 0.25642 C16:0 chain  (cytoplasm)

2485. diglyceride (1-18:0, 2-18:3) transport, mitochondrial membrane-cytoplasm (t_1157)
   diglyceride (1-18:0, 2-18:3) [mitochondrial membrane] <=> diglyceride (1-18:0, 2-18:3) [cytoplasm]

2486. diglyceride (1-18:0, 2-18:3) transport, nucleus-cytoplasm (t_1137)
   diglyceride (1-18:0, 2-18:3) [nucleus] <=> diglyceride (1-18:0, 2-18:3) [cytoplasm]

2487. diglyceride (1-18:0, 2-18:3) SLIME rxn (t_1661)
   diglyceride (1-18:0, 2-18:3) => 0.27843 C18:3 chain + 0.61897 diglyceride backbone + 0.28448 C18:0 chain  (cytoplasm)

2488. diglyceride (1-18:3, 2-18:3) transport, mitochondrial membrane-cytoplasm (t_1158)
   diglyceride (1-18:3, 2-18:3) [mitochondrial membrane] <=> diglyceride (1-18:3, 2-18:3) [cytoplasm]

2489. diglyceride (1-18:3, 2-18:3) transport, nucleus-cytoplasm (t_1138)
   diglyceride (1-18:3, 2-18:3) [nucleus] <=> diglyceride (1-18:3, 2-18:3) [cytoplasm]

2490. diglyceride (1-18:3, 2-18:3) SLIME rxn (t_1666)
   diglyceride (1-18:3, 2-18:3) => 0.55686 C18:3 chain + 0.61292 diglyceride backbone  (cytoplasm)

2491. phosphatidyl-L-serine (1-16:0, 2-16:1) SLIME rxn (t_1443)
   phosphatidyl-L-serine (1-16:0, 2-16:1) [endoplasmic reticulum membrane] => 0.73394 phosphatidyl-L-serine backbone [endoplasmic reticulum membrane] + 0.25642 C16:0 chain [cytoplasm] + 0.2544 C16:1 chain [cytoplasm]

2492. phosphatidyl-L-serine (1-16:1, 2-16:1) SLIME rxn (t_1444)
   phosphatidyl-L-serine (1-16:1, 2-16:1) [endoplasmic reticulum membrane] => 0.73192 phosphatidyl-L-serine backbone [endoplasmic reticulum membrane] + 0.5088 C16:1 chain [cytoplasm]

2493. phosphatidyl-L-serine (1-18:0, 2-16:1) SLIME rxn (t_1445)
   phosphatidyl-L-serine (1-18:0, 2-16:1) [endoplasmic reticulum membrane] => 0.762 phosphatidyl-L-serine backbone [endoplasmic reticulum membrane] + 0.2544 C16:1 chain [cytoplasm] + 0.28448 C18:0 chain [cytoplasm]

2494. phosphatidyl-L-serine (1-18:1, 2-16:1) SLIME rxn (t_1446)
   phosphatidyl-L-serine (1-18:1, 2-16:1) [endoplasmic reticulum membrane] => 0.75998 phosphatidyl-L-serine backbone [endoplasmic reticulum membrane] + 0.2544 C16:1 chain [cytoplasm] + 0.28246 C18:1 chain [cytoplasm]

2495. phosphatidyl-L-serine (1-16:0, 2-18:1) SLIME rxn (t_1447)
   phosphatidyl-L-serine (1-16:0, 2-18:1) [endoplasmic reticulum membrane] => 0.762 phosphatidyl-L-serine backbone [endoplasmic reticulum membrane] + 0.25642 C16:0 chain [cytoplasm] + 0.28246 C18:1 chain [cytoplasm]

2496. phosphatidyl-L-serine (1-16:1, 2-18:1) SLIME rxn (t_1448)
   phosphatidyl-L-serine (1-16:1, 2-18:1) [endoplasmic reticulum membrane] => 0.75998 phosphatidyl-L-serine backbone [endoplasmic reticulum membrane] + 0.2544 C16:1 chain [cytoplasm] + 0.28246 C18:1 chain [cytoplasm]

2497. phosphatidyl-L-serine (1-18:0, 2-18:1) SLIME rxn (t_1449)
   phosphatidyl-L-serine (1-18:0, 2-18:1) [endoplasmic reticulum membrane] => 0.79006 phosphatidyl-L-serine backbone [endoplasmic reticulum membrane] + 0.28448 C18:0 chain [cytoplasm] + 0.28246 C18:1 chain [cytoplasm]

2498. phosphatidyl-L-serine (1-18:1, 2-18:1) SLIME rxn (t_1450)
   phosphatidyl-L-serine (1-18:1, 2-18:1) [endoplasmic reticulum membrane] => 0.78804 phosphatidyl-L-serine backbone [endoplasmic reticulum membrane] + 0.56492 C18:1 chain [cytoplasm]

2499. 1-phosphatidyl-1D-myo-inositol 3-phosphate (1-16:0, 2-16:1) SLIME rxn (t_1468)
   1-phosphatidyl-1D-myo-inositol 3-phosphate (1-16:0, 2-16:1) => 0.809 1-phosphatidyl-1D-myo-inositol backbone + 0.25642 C16:0 chain + 0.2544 C16:1 chain  (cytoplasm)

2500. 1-phosphatidyl-1D-myo-inositol (1-16:0, 2-16:1) SLIME rxn (t_1469)
   1-phosphatidyl-1D-myo-inositol (1-16:0, 2-16:1) => 0.809 1-phosphatidyl-1D-myo-inositol backbone + 0.25642 C16:0 chain + 0.2544 C16:1 chain  (cytoplasm)

2501. 1-phosphatidyl-1D-myo-inositol 3-phosphate (1-16:1, 2-16:1) SLIME rxn (t_1470)
   1-phosphatidyl-1D-myo-inositol 3-phosphate (1-16:1, 2-16:1) => 0.80698 1-phosphatidyl-1D-myo-inositol backbone + 0.5088 C16:1 chain  (cytoplasm)

2502. 1-phosphatidyl-1D-myo-inositol (1-16:1, 2-16:1) SLIME rxn (t_1471)
   1-phosphatidyl-1D-myo-inositol (1-16:1, 2-16:1) => 0.80698 1-phosphatidyl-1D-myo-inositol backbone + 0.5088 C16:1 chain  (cytoplasm)

2503. 1-phosphatidyl-1D-myo-inositol 3-phosphate (1-18:0, 2-16:1) SLIME rxn (t_1472)
   1-phosphatidyl-1D-myo-inositol 3-phosphate (1-18:0, 2-16:1) => 0.83706 1-phosphatidyl-1D-myo-inositol backbone + 0.2544 C16:1 chain + 0.28448 C18:0 chain  (cytoplasm)

2504. 1-phosphatidyl-1D-myo-inositol (1-18:0, 2-16:1) SLIME rxn (t_1473)
   1-phosphatidyl-1D-myo-inositol (1-18:0, 2-16:1) => 0.83706 1-phosphatidyl-1D-myo-inositol backbone + 0.2544 C16:1 chain + 0.28448 C18:0 chain  (cytoplasm)

2505. 1-phosphatidyl-1D-myo-inositol 3-phosphate (1-18:1, 2-16:1) SLIME rxn (t_1474)
   1-phosphatidyl-1D-myo-inositol 3-phosphate (1-18:1, 2-16:1) => 0.83504 1-phosphatidyl-1D-myo-inositol backbone + 0.2544 C16:1 chain + 0.28246 C18:1 chain  (cytoplasm)

2506. 1-phosphatidyl-1D-myo-inositol (1-18:1, 2-16:1) SLIME rxn (t_1475)
   1-phosphatidyl-1D-myo-inositol (1-18:1, 2-16:1) => 0.83504 1-phosphatidyl-1D-myo-inositol backbone + 0.2544 C16:1 chain + 0.28246 C18:1 chain  (cytoplasm)

2507. 1-phosphatidyl-1D-myo-inositol 3-phosphate (1-16:0, 2-18:1) SLIME rxn (t_1476)
   1-phosphatidyl-1D-myo-inositol 3-phosphate (1-16:0, 2-18:1) => 0.83706 1-phosphatidyl-1D-myo-inositol backbone + 0.25642 C16:0 chain + 0.28246 C18:1 chain  (cytoplasm)

2508. 1-phosphatidyl-1D-myo-inositol (1-16:0, 2-18:1) SLIME rxn (t_1477)
   1-phosphatidyl-1D-myo-inositol (1-16:0, 2-18:1) => 0.83706 1-phosphatidyl-1D-myo-inositol backbone + 0.25642 C16:0 chain + 0.28246 C18:1 chain  (cytoplasm)

2509. 1-phosphatidyl-1D-myo-inositol 3-phosphate (1-16:1, 2-18:1) SLIME rxn (t_1478)
   1-phosphatidyl-1D-myo-inositol 3-phosphate (1-16:1, 2-18:1) => 0.83504 1-phosphatidyl-1D-myo-inositol backbone + 0.2544 C16:1 chain + 0.28246 C18:1 chain  (cytoplasm)

2510. 1-phosphatidyl-1D-myo-inositol (1-16:1, 2-18:1) SLIME rxn (t_1479)
   1-phosphatidyl-1D-myo-inositol (1-16:1, 2-18:1) => 0.83504 1-phosphatidyl-1D-myo-inositol backbone + 0.2544 C16:1 chain + 0.28246 C18:1 chain  (cytoplasm)

2511. 1-phosphatidyl-1D-myo-inositol 3-phosphate (1-18:0, 2-18:1) SLIME rxn (t_1480)
   1-phosphatidyl-1D-myo-inositol 3-phosphate (1-18:0, 2-18:1) => 0.86512 1-phosphatidyl-1D-myo-inositol backbone + 0.28448 C18:0 chain + 0.28246 C18:1 chain  (cytoplasm)

2512. 1-phosphatidyl-1D-myo-inositol (1-18:0, 2-18:1) SLIME rxn (t_1481)
   1-phosphatidyl-1D-myo-inositol (1-18:0, 2-18:1) => 0.86512 1-phosphatidyl-1D-myo-inositol backbone + 0.28448 C18:0 chain + 0.28246 C18:1 chain  (cytoplasm)

2513. 1-phosphatidyl-1D-myo-inositol 3-phosphate (1-18:1, 2-18:1) SLIME rxn (t_1482)
   1-phosphatidyl-1D-myo-inositol 3-phosphate (1-18:1, 2-18:1) => 0.8631 1-phosphatidyl-1D-myo-inositol backbone + 0.56492 C18:1 chain  (cytoplasm)

2514. 1-phosphatidyl-1D-myo-inositol (1-18:1, 2-18:1) SLIME rxn (t_1483)
   1-phosphatidyl-1D-myo-inositol (1-18:1, 2-18:1) => 0.8631 1-phosphatidyl-1D-myo-inositol backbone + 0.56492 C18:1 chain  (cytoplasm)

2515. cardiolipin (1-16:0, 2-16:1, 3-16:1, 4-16:1) SLIME rxn (t_1545)
   cardiolipin (1-16:0, 2-16:1, 3-16:1, 4-16:1) [mitochondrial membrane] => 1.3478 cardiolipin backbone [mitochondrial membrane] + 0.25642 C16:0 chain [cytoplasm] + 0.7632 C16:1 chain [cytoplasm]

2516. cardiolipin (1-16:0, 2-16:1, 3-18:1, 4-16:1) SLIME rxn (t_1546)
   cardiolipin (1-16:0, 2-16:1, 3-18:1, 4-16:1) [mitochondrial membrane] => 1.3758 cardiolipin backbone [mitochondrial membrane] + 0.25642 C16:0 chain [cytoplasm] + 0.5088 C16:1 chain [cytoplasm] + 0.28246 C18:1 chain [cytoplasm]

2517. cardiolipin (1-16:0, 2-16:1, 3-16:1, 4-18:1) SLIME rxn (t_1547)
   cardiolipin (1-16:0, 2-16:1, 3-16:1, 4-18:1) [mitochondrial membrane] => 1.3758 cardiolipin backbone [mitochondrial membrane] + 0.25642 C16:0 chain [cytoplasm] + 0.5088 C16:1 chain [cytoplasm] + 0.28246 C18:1 chain [cytoplasm]

2518. cardiolipin (1-16:1, 2-16:1, 3-16:0, 4-16:1) SLIME rxn (t_1548)
   cardiolipin (1-16:1, 2-16:1, 3-16:0, 4-16:1) [mitochondrial membrane] => 1.3478 cardiolipin backbone [mitochondrial membrane] + 0.25642 C16:0 chain [cytoplasm] + 0.7632 C16:1 chain [cytoplasm]

2519. cardiolipin (1-16:1, 2-16:1, 3-16:1, 4-16:1) SLIME rxn (t_1549)
   cardiolipin (1-16:1, 2-16:1, 3-16:1, 4-16:1) [mitochondrial membrane] => 1.3457 cardiolipin backbone [mitochondrial membrane] + 1.0176 C16:1 chain [cytoplasm]

2520. cardiolipin (1-16:1, 2-16:1, 3-18:0, 4-16:1) SLIME rxn (t_1550)
   cardiolipin (1-16:1, 2-16:1, 3-18:0, 4-16:1) [mitochondrial membrane] => 1.3758 cardiolipin backbone [mitochondrial membrane] + 0.7632 C16:1 chain [cytoplasm] + 0.28448 C18:0 chain [cytoplasm]

2521. cardiolipin (1-16:1, 2-16:1, 3-18:1, 4-16:1) SLIME rxn (t_1551)
   cardiolipin (1-16:1, 2-16:1, 3-18:1, 4-16:1) [mitochondrial membrane] => 1.3738 cardiolipin backbone [mitochondrial membrane] + 0.7632 C16:1 chain [cytoplasm] + 0.28246 C18:1 chain [cytoplasm]

2522. cardiolipin (1-16:1, 2-16:1, 3-16:0, 4-18:1) SLIME rxn (t_1552)
   cardiolipin (1-16:1, 2-16:1, 3-16:0, 4-18:1) [mitochondrial membrane] => 1.3758 cardiolipin backbone [mitochondrial membrane] + 0.25642 C16:0 chain [cytoplasm] + 0.5088 C16:1 chain [cytoplasm] + 0.28246 C18:1 chain [cytoplasm]

2523. cardiolipin (1-16:1, 2-16:1, 3-16:1, 4-18:1) SLIME rxn (t_1553)
   cardiolipin (1-16:1, 2-16:1, 3-16:1, 4-18:1) [mitochondrial membrane] => 1.3738 cardiolipin backbone [mitochondrial membrane] + 0.7632 C16:1 chain [cytoplasm] + 0.28246 C18:1 chain [cytoplasm]

2524. cardiolipin (1-18:0, 2-16:1, 3-16:1, 4-16:1) SLIME rxn (t_1554)
   cardiolipin (1-18:0, 2-16:1, 3-16:1, 4-16:1) [mitochondrial membrane] => 1.3758 cardiolipin backbone [mitochondrial membrane] + 0.7632 C16:1 chain [cytoplasm] + 0.28448 C18:0 chain [cytoplasm]

2525. cardiolipin (1-18:0, 2-16:1, 3-18:1, 4-16:1) SLIME rxn (t_1555)
   cardiolipin (1-18:0, 2-16:1, 3-18:1, 4-16:1) [mitochondrial membrane] => 1.4039 cardiolipin backbone [mitochondrial membrane] + 0.5088 C16:1 chain [cytoplasm] + 0.28448 C18:0 chain [cytoplasm] + 0.28246 C18:1 chain [cytoplasm]

2526. cardiolipin (1-18:0, 2-16:1, 3-16:1, 4-18:1) SLIME rxn (t_1556)
   cardiolipin (1-18:0, 2-16:1, 3-16:1, 4-18:1) [mitochondrial membrane] => 1.4039 cardiolipin backbone [mitochondrial membrane] + 0.5088 C16:1 chain [cytoplasm] + 0.28448 C18:0 chain [cytoplasm] + 0.28246 C18:1 chain [cytoplasm]

2527. cardiolipin (1-18:1, 2-16:1, 3-16:0, 4-16:1) SLIME rxn (t_1557)
   cardiolipin (1-18:1, 2-16:1, 3-16:0, 4-16:1) [mitochondrial membrane] => 1.3758 cardiolipin backbone [mitochondrial membrane] + 0.25642 C16:0 chain [cytoplasm] + 0.5088 C16:1 chain [cytoplasm] + 0.28246 C18:1 chain [cytoplasm]